Organism: Homo sapiens
Source: CORUM
Cell line: COS7
Purification: anti tag coimmunoprecipitation
Reference: PMID 19152501

Subunits (3):
- PINK1 (PTEN induced kinase 1): Serine/threonine-protein kinase PINK1, mitochondrial
- RHOT2 (ras homolog family member T2): Mitochondrial Rho GTPase 2
- TRAK1 (trafficking kinesin protein 1): Trafficking kinesin-binding protein 1

Complex: PINK1-RHOT2-TRAK1 complex
This complex is involved in anterograde axonal transport of mitochondria.
Synonyms: PINK1-MIRO2-Milton complex
Functions: mitochondrial outer membrane; vesicle-mediated transport
